OptFlux repository model iTT548: Tyrosine, Tryptophan, and Phenylalanine Metabolism
Organism: an organism that the file does not name
37 reactions and 33 genes.

1. 2-hydroxyhepta-2,4-dienedioate hydratase, EC 5.3.3.-
   2-Oxohept-3-enedioate ⇌ H2O + 2-Hydroxyhepta-2,4-dienedioate  (cytoplasm)

2. 4-hydroxy-2-ketopimelate aldolase, EC 4.1.2.-
   2-Oxohept-3-enedioate → Pyruvate + Succinate semialdehyde  (cytoplasm)

3. L-tyrosine:2-oxoglutarate aminotransferase, EC 2.6.1.1
   L-Tyrosine + alpha-Ketoglutaric acid ⇌ L-Glutamate + p-Hydroxyphenylpyruvate  (cytoplasm)
   Genes: TTC1960

4. p-hydroxyphenylpyruvate oxidase, EC 1.2.3.13
   2 Hydron + Oxygen + p-Hydroxyphenylpyruvate ⇌ H2O + CO2 + 4-Hydroxyphenylacetate  (cytoplasm)

5. 4-hydroxyphenylacetate,NADH:oxygen oxidoreductase (3-hydroxylating), EC 1.14.14.9
   Hydron + Nicotinamide adenine dinucleotide (NADH) + Oxygen + 4-Hydroxyphenylacetate ⇌ H2O + Nicotinamide adenine dinucleotide (NAD) + 3,4-Dihydroxyphenylacetate  (cytoplasm)
   Genes: TTC0594

6. 3,4-dihydroxyphenylacetate dioxygenase, EC 1.13.11.15
   Oxygen + 3,4-Dihydroxyphenylacetate → Hydron + 2-Hydroxy-5-carboxymethylmuconate semialdehyde  (cytoplasm)

7. 5-carboxymethyl-2-hydroxymuconic-semialdehyde:NAD+ oxidoreductase, EC 1.2.1.60
   H2O + Nicotinamide adenine dinucleotide (NAD) + 2-Hydroxy-5-carboxymethylmuconate semialdehyde ⇌ Hydron + Nicotinamide adenine dinucleotide (NADH) + 5-Carboxymethyl-2-hydroxymuconate  (cytoplasm)
   Genes: TTC0593

8. 5-carboxymethyl-2-hydroxymuconate isomerase, EC 5.3.3.10
   5-Carboxymethyl-2-hydroxymuconate ⇌ CO2 + 5-Carboxy-2-oxohept-3-enedioate  (cytoplasm)

9. 5-oxopent-3-ene-1,2,5-tricarboxylate carboxy-lyase, EC 4.1.1.68
   5-Carboxy-2-oxohept-3-enedioate → CO2 + 2-Hydroxyhepta-2,4-dienedioate  (cytoplasm)
   Genes: TTC0592

10. Phenylpyruvate decarboxylase, EC 4.1.1.43
   Hydron + Phenylpyruvate → CO2 + Phenylacetaldehyde  (cytoplasm)

11. Phenylacetaldehyde dehydrogease, EC 1.2.1.39
   H2O + Nicotinamide adenine dinucleotide (NAD) + Phenylacetaldehyde → 2 Hydron + Nicotinamide adenine dinucleotide (NADH) + Phenylacetate  (cytoplasm)

12. phenylacetate-CoA oxygenase, EC 1.14.13.149
   Hydron + Reduced nicotinamide adenine dinucleotide phosphate (NADPH) + Oxygen + Phenylacetyl-CoA → H2O + Nicotinamide adenine dinucleotide phosphate (NADP) + 2-(1,2-epoxy-1,2-dihydrophenyl)acetyl-CoA  (cytoplasm)
   Genes: TTC0608

13. 1-(2-Carboxyphenylamino)-1-deoxy-D-ribulose-5-phosphate carboxy-lyase(cyclizing), EC 4.1.1.48
   Hydron + 1-(2-Carboxyphenylamino)-1-deoxy-D-ribulose 5-phosphate → H2O + CO2 + Indoleglycerol phosphate  (cytoplasm)
   Genes: TTC0800

14. L-serine hydro-lyase [adding 1-C-(indol-3-yl)glycerol 3-phosphate, EC 4.2.1.20
   L-Serine + Indoleglycerol phosphate ⇌ L-Tryptophan + H2O + D-Glyceraldehyde 3-phosphate  (cytoplasm)
   Genes: TTC0729 and TTC0730

15. (1S,2R)-1-C-(indol-3-yl)glycerol 3-phosphate D-glyceraldehyde-3-phosphate-lyase, EC 4.2.1.20
   Indoleglycerol phosphate → D-Glyceraldehyde 3-phosphate + Indole  (cytoplasm)
   Genes: TTC0729 and TTC0730

16. L-serine hydro-lyase (adding indole, EC 4.2.1.20
   L-Serine + Indole → L-Tryptophan + H2O  (cytoplasm)
   Genes: TTC0729 and TTC0730

17. prephenate dehydrogenase (NADP+), EC 1.3.1.13
   Nicotinamide adenine dinucleotide phosphate (NADP) + Prephenate ⇌ Hydron + CO2 + Reduced nicotinamide adenine dinucleotide phosphate (NADPH) + p-Hydroxyphenylpyruvate  (cytoplasm)
   Genes: TTC0447

18. quinate/shikimate dehydrogenase, EC 1.1.1.282
   Hydron + Nicotinamide adenine dinucleotide (NADH) + 3-Dehydroshikimate → Nicotinamide adenine dinucleotide (NAD) + Shikimate  (cytoplasm)
   Genes: TTC0688

19. ATP:shikimate 3-phosphotransferase, EC 2.7.1.71
   Adenosine 5'-triphosphate (ATP) + Shikimate → Adenosine 5'-diphosphate (ADP) + Hydron + Shikimate 5-phosphate  (cytoplasm)
   Genes: TTC1019

20. Phosphoenolpyruvate:3-phosphoshikimate 5-O-(1-carboxyvinyl)-transferase, EC 2.5.1.19
   Phosphoenolpyruvate + Shikimate 5-phosphate ⇌ Orthophosphate + 5-O-(1-Carboxyvinyl)-3-phosphoshikimate  (cytoplasm)
   Genes: TTC0088

21. 5-O-(1-Carboxyvinyl)-3-phosphoshikimate phosphate-lyase (chorismate-forming), EC 4.2.3.5
   5-O-(1-Carboxyvinyl)-3-phosphoshikimate → Orthophosphate + Chorismate  (cytoplasm)
   Genes: TTC0518 or TTC1018

22. Chorismate pyruvate-lyase (amino-accepting), EC 4.1.3.27
   L-Glutamine + Chorismate → L-Glutamate + Hydron + Pyruvate + Anthranilate  (cytoplasm)
   Genes: TTC1492 and TTC1493

23. N-(5-Phospho-D-ribosyl)anthranilate:pyrophosphate phosphoribosyl-transferase, EC 2.4.2.18
   Diphosphate + N-(5-Phospho-D-ribosyl)anthranilate ⇌ 5-Phospho-alpha-D-ribose 1-diphosphate + Anthranilate  (cytoplasm)
   Genes: TTC1491

24. L-Phenylalanine:2-oxoglutarate aminotransferase, EC 2.6.1.1
   L-Phenylalanine + alpha-Ketoglutaric acid ⇌ L-Glutamate + Phenylpyruvate  (cytoplasm)
   Genes: TTC1960

25. Chorismate pyruvatemutase, EC 5.4.99.5
   Chorismate → Prephenate  (cytoplasm)
   Genes: TTC0020 or TTC0514

26. 1,2-epoxyphenylacetyl-CoA isomerase, EC 5.3.3.18
   dhPhAC ⇌ 2-oxepin-2(3H)-ylideneacetyl-CoA  (cytoplasm)
   Genes: TTC1697

27. oxepin-CoA hydrolase, EC 3.7.1.16
   H2O + 2-oxepin-2(3H)-ylideneacetyl-CoA → 3-oxo-5,6-dehydrosuberyl-CoA semialdehyde  (cytoplasm)
   Genes: TTC0604

28. 3-oxo-5,6-dehydrosuberyl-CoA semialdehyde dehydrogenase, EC 1.17.1.17
   H2O + Nicotinamide adenine dinucleotide phosphate (NADP) + 3-oxo-5,6-dehydrosuberyl-CoA semialdehyde → 2 Hydron + Reduced nicotinamide adenine dinucleotide phosphate (NADPH) + 3-oxo-5,6-dehydrosuberyl-CoA  (cytoplasm)
   Genes: TTC0604

29. beta-ketoadipyl CoA thiolase, EC 2.3.1.-
   Coenzyme A (CoA) + 3-oxo-5,6-dehydrosuberyl-CoA → Acetyl-CoA + 2,3-dehydroadipyl-CoA  (cytoplasm)
   Genes: TTC0623

30. enoyl-CoA hydratase, EC 4.2.1.17
   2,3-dehydroadipyl-CoA → H2O + 3-hydroxyadipyl-CoA  (cytoplasm)
   Genes: TTC0604 or TTC1697 or TTC1768

31. 3-hydroxyacyl-CoA dehydrogenase, EC 1.1.1.35
   Nicotinamide adenine dinucleotide (NAD) + 3-hydroxyadipyl-CoA → Hydron + Nicotinamide adenine dinucleotide (NADH) + 3-oxoadipyl-CoA  (cytoplasm)
   Genes: TTC0331 or TTC0534

32. beta-ketoadipyl CoA thiolase, EC 2.3.1.174
   Coenzyme A (CoA) + 3-oxoadipyl-CoA → Acetyl-CoA + Succinyl-CoA  (cytoplasm)
   Genes: TTC0623

33. 2-oxoadipate dehydrogenase complex, EC 1.2.4.2, 1.8.1.4, 2.3.1.61
   Nicotinamide adenine dinucleotide (NAD) + Coenzyme A (CoA) + 2-Oxoadipate → Hydron + Nicotinamide adenine dinucleotide (NADH) + CO2 + Glutaryl-CoA  (cytoplasm)
   Genes: TTC1698 or (TTC1700 or TTC1753) or TTC1699

34. N-(5-Phospho-beta-D-ribosyl)anthranilate ketol-isomerase, EC 5.3.1.24
   N-(5-Phospho-D-ribosyl)anthranilate ⇌ 1-(2-Carboxyphenylamino)-1-deoxy-D-ribulose 5-phosphate  (cytoplasm)
   Genes: TTC1929

35. Phosphoenolpyruvate:D-erythrose-4-phosphate C-(1-carboxyvinyl)transferase (phosphate hydrolysing, 2-carboxy-2-oxoethyl-forming), EC 2.5.1.54
   H2O + Phosphoenolpyruvate + D-Erythrose 4-phosphate → Orthophosphate + 2-Dehydro-3-deoxy-D-arabino-heptonate 7-phosphate  (cytoplasm)
   Genes: TTC0020 or TTC0448

36. 2-Dehydro-3-deoxy-D-arabino-heptonate 7-phosphate phosphate-lyase (cyclyzing), EC 4.2.3.4
   2-Dehydro-3-deoxy-D-arabino-heptonate 7-phosphate → Orthophosphate + 3-Dehydroquinate  (cytoplasm)
   Genes: TTC1020

37. 3-Dehydroquinate hydro-lyase, EC 4.2.1.10
   3-Dehydroquinate → H2O + 3-Dehydroshikimate  (cytoplasm)
   Genes: TTC0989